# (S)-nandinine synthase
EC 1.14.19.73
Class: Oxidoreductases > Acting on paired donors, with incorporation or reduction of molecular oxygen > With oxidation of a pair of donors resulting in the reduction of O2 to two molecules of water
Systematic name: (S)-scoulerine,[reduced NADPH---hemoprotein reductase]:oxygen oxidoreductase [(S)-nandinine-forming]
Also called: CYP719A3

Reaction:
(S)-scoulerine + [reduced NADPH---hemoprotein reductase] + O2 = (S)-nandinine + [oxidized NADPH---hemoprotein reductase] + 2 H2O

Reactions in KEGG:
(S)-Scoulerine + [Reduced NADPH---hemoprotein reductase] + Oxygen <=> (S)-Nandinine + [Oxidized NADPH---hemoprotein reductase] + 2 H2O (R11405)

Substrates:
(S)-scoulerine; [reduced NADPH---hemoprotein reductase]; O2

Products:
(S)-nandinine; [oxidized NADPH---hemoprotein reductase]; H2O

Comment:
A cytochrome P-450 (heme-thiolate) enzyme found in plants. The enzyme catalyses an oxidative reaction that does not incorporate oxygen into the product. Forms the methylenedioxy bridge of the protoberberine alkaloid (S)-nandinine by the oxidative ring closure of adjacent phenolic and methoxy groups of (S)-scoulerine. cf. EC 1.14.19.65, (S)-cheilanthifoline synthase, which catalyses a similar reaction at the other side of the (S)-scoulerine molecule, forming (S)-cheilanthifoline.

Orthologs:
(S)-stylopine/(S)-canadine/(S)-nandinine synthase (CYP719A1_2_3_13, K13395)

History:
EC 1.14.19.73 created 2016 as EC 1.14.21.12, transferred 2018 to EC 1.14.19.73

References:
Ikezawa N et al. Molecular cloning and characterization of methylenedioxy bridge-forming enzymes involved in stylopine biosynthesis in Eschscholzia californica. FEBS J 274:1019-35 (2007) PMID:17250743
Diaz Chavez ML et al. Characterization of two methylenedioxy bridge-forming cytochrome P450-dependent enzymes of alkaloid formation in the Mexican prickly poppy Argemone mexicana. Arch Biochem Biophys 507:186-93 (2011) PMID:21094631
